Pathway: GMP biosynthesis
Organism: Crocosphaera subtropica (strain ATCC 51142 / BH68) (Cyanothece sp. (strain ATCC 51142))

Class: Purine metabolism

Sub-pathway: GMP from XMP (L-Gln route)
Step 1 of 1: GMP synthase [glutamine-hydrolyzing], gene guaA (cce_3266), UniProt B1WY30, EC 6.3.5.2
  XMP + L-glutamine + ATP + H2O = GMP + L-glutamate + AMP + diphosphate + 2 H(+) [RHEA:11680]
  Evidence for the pathway: by sequence model
